O-n-butanoyl-2,3-O-isopropylidenemannofuranoside
Homo sapiens, Comparative Toxicogenomics Database, MeSH C517551

Effects on cell and tissue processes:
- [O-n-butanoyl-2,3-O-isopropylidenemannofuranoside co-treated with Decitabine] results in decreased cell population proliferation, in Blood Cells, Tumor Cells, Cultured (PMID 16228241)
- O-n-butanoyl-2,3-O-isopropylidenemannofuranoside results in decreased cell population proliferation, in Blood Cells, Tumor Cells, Cultured (PMID 16228241)
